Reaction: NAD+ + Coenzyme A + 2-Oxopentanoate <-> NADH + H+ + CO2 + Butanoyl-CoA (SABIO-RK)

Sus scrofa: dihydrolipoyl dehydrogenase (EC 1.2.4.1 2.3.1.12 1.8.1.4), PDHA1 (P29804), DLD (P09623). Source: Mammalian alpha-keto acid dehydrogenase complexes. IV. Substrate specificities and kinetic properties of the pig heart pyruvate and 2-oxyoglutarate dehydrogenase complexes (PMID 5812959).
  - NAD+ + 2-Oxopentanoate + Coenzyme A => NADH + CO2 + Butanoyl-CoA + H+; tissue heart muscle; cofactor Ca2+, Thiamine diphosphate; 25 °C; concentration(NAD+) 0.0003 M, Km(2-Oxopentanoate) 0.0063 M, concentration(Ca2+) 0.0005 M, concentration(Coenzyme A) 4e-05 M